Pathway: geranyl diphosphate biosynthesis
Organism: Gallus gallus (Chicken)

Class: Isoprenoid biosynthesis

Sub-pathway: geranyl diphosphate from dimethylallyl diphosphate and isopentenyl diphosphate
Step 1 of 1: Farnesyl pyrophosphate synthase, gene FDPS, UniProt P08836, EC 2.5.1.10, 2.5.1.1
  isopentenyl diphosphate + dimethylallyl diphosphate = (2E)-geranyl diphosphate + diphosphate [RHEA:22408]
  isopentenyl diphosphate + (2E)-geranyl diphosphate = (2E,6E)-farnesyl diphosphate + diphosphate [RHEA:19361]
  Cofactors: Mg(2+)
  Location: Cytoplasm
